ubiquinone-6 biosynthesis (eukaryotic)

Organism: Mus musculus
Source: MouseCyc (gene list; steps from MetaCyc)

Identifier: PWY3O-19
Synonyms: Q-6 biosynthesis; ubiquinone-6 biosynthesis (eukaryotic); ubiquinol-6 biosynthesis from 4-hydroxybenzoate (eukaryotic)
Pathway class: Ubiquinol Biosynthesis
Part of: superpathway of ubiquinol-6 biosynthesis (eukaryotic)
Linked pathways: all-trans-hexaprenyl diphosphate -> hexaprenyl diphosphate biosynthesis; 4-hydroxybenzoate -> 4-hydroxybenzoate biosynthesis I (eukaryotes)
Expected taxonomic range: Fungi

Reaction steps:
1. all-trans-hexaprenyl diphosphate + 4-hydroxybenzoate => 3-hexaprenyl-4-hydroxybenzoate + diphosphate (EC 2.5.1.39; RXN-9003)
2. 3-hexaprenyl-4-hydroxybenzoate + dioxygen + 2 reduced ferredoxin [iron-sulfur] cluster + 2 H+ => 3-all trans-hexaprenyl-4,5-dihydroxybenzoate + H2O + 2 oxidized ferredoxin [iron-sulfur] cluster (EC 1.14.15; RXN3O-58)
3. S-adenosyl-L-methionine + 3-all trans-hexaprenyl-4,5-dihydroxybenzoate => H+ + S-adenosyl-L-homocysteine + 3-all trans-hexaprenyl-4-hydroxy-5-methoxybenzoate (EC 2.1.1.114; RXN-20172)
4. H+ + 3-all trans-hexaprenyl-4-hydroxy-5-methoxybenzoate => 2-all trans-hexaprenyl-6-methoxyphenol + CO2 (EC 4.1.1; RXN3O-73)
5. 2-all trans-hexaprenyl-6-methoxyphenol + dioxygen + NADPH + H+ => 2-all trans-hexaprenyl-6-methoxyhydroquinone + H2O + NADP+ (EC 1.14.13; RXN3O-12)
6. S-adenosyl-L-methionine + 2-all trans-hexaprenyl-6-methoxyhydroquinone => H+ + 2-all-trans-hexaprenyl-6-methoxy-3-methyl-1,4-benzoquinol + S-adenosyl-L-homocysteine (EC 2.1.1.201; RXN3O-54)
7. 2-all-trans-hexaprenyl-6-methoxy-3-methyl-1,4-benzoquinol + dioxygen + a reduced two electron carrier => 3-demethylubiquinol-6 + H2O + an oxidized electron carrier (EC 1.14.99.60; RXN3O-75)
8. S-adenosyl-L-methionine + 3-demethylubiquinol-6 => H+ + ubiquinol-6 + S-adenosyl-L-homocysteine (EC 2.1.1.64; RXN3O-102)

Genes (1): Coq3
